Reaction catalysed:
- Specificity similar to that of papain

This is EC 3.4.22.3, ficain.
Other names: ficin
Class: Hydrolases (EC 3.-.-.-) > Acting on peptide bonds (peptidases) (EC 3.4.-.-) > Cysteine endopeptidases (EC 3.4.22.-)
Comments:
- The major proteolytic component of the latex of fig, Ficus glabrata.
- Cysteine endopeptidases with similar properties are present in other members of the large genus Ficus.
- Belongs to peptidase family C1.
- Formerly EC 3.4.4.12.
